palmaenone biosynthetic gene cluster (FunBGCs FBGC00513)

Organism: Lachnum palmae NBRC 106495
Core enzymes: NR-PKS

Genes, in cluster order
- ploB (BBL33416.1; 1044 aa, -): polyketide synthase-like enzyme PloB
- ploA (BBL33417.1; 2139 aa, +): polyketide synthase PloA
- ploC (BBL33418.1; 403 aa, -): FAD-dependent monooxygenase PloC
- ploP (BBL33419.1; 492 aa, +): methyltransferase PloP
- ploK (BBL33420.1; 556 aa, -): FAD-dependent halogenase PloK

References: PMID 31298454, doi:10.1002/cbic.201900404